MNXR102503: Phosphatidylethanolamine N-methyltransferase

Reaction: 3 S-adenosyl-L-homocysteine (MNXM1102167) + 2 H(+) (MNXM1) + phosphatidylcholine(1+) (MNXM726687) = phosphatidylethanolamine (MNXM115) + 3 S-adenosyl-L-methionine (MNXM1363767)
Mass and charge balanced.
Compounds:
- S-adenosyl-L-homocysteine (MNXM1102167; chebi:57856), C14H20N6O5S, charge 0, SMILES NC1=NC=NC2=C1N=CN2[C@@H]1O[C@H](CSCC[C@H]([NH3+])C(=O)[O-])[C@@H](O)[C@H]1O
- H(+) (MNXM1; mnx:PROTON), H, charge 1, SMILES [H+]
- phosphatidylcholine(1+) (MNXM726687; chebi:49183), C10H19NO8P*2, charge 1, SMILES [*]C(=O)OCC(COP(=O)(O)OCC[N+](C)(C)C)OC([*])=O
- phosphatidylethanolamine (MNXM115; chebi:16038), C7H12NO8P*2, charge 0, SMILES [*]C(=O)OCC(COP(=O)(O)OCCN)OC([*])=O
- S-adenosyl-L-methionine (MNXM1363767; chebi:59789), C15H23N6O5S, charge 1, SMILES C[S+](CC[C@H]([NH3+])C(=O)[O-])C[C@H]1O[C@@H](N2C=NC3=C2N=CN=C3N)[C@H](O)[C@@H]1O

The same reaction in each source database:
- BiGG PETOHMm_hs (Phosphatidylethanolamine N-methyltransferase): 3 S-Adenosyl-L-homocysteine + 3 H+ + Phosphatidylcholine (homo sapiens) = 3 S-Adenosyl-L-methionine + Phosphatidylethanolamine (homo sapiens)
- BiGG PETOHMr_hs (Phosphatidylethanolamine N-methyltransferase): 3 H+ + 3 S-Adenosyl-L-homocysteine + Phosphatidylcholine (homo sapiens) = 3 S-Adenosyl-L-methionine + Phosphatidylethanolamine (homo sapiens)
